(4-methyl-1-naphthyl)-(1-pentylindol-3-yl)methanone
organism not stated, Comparative Toxicogenomics Database, MeSH C587938

(4-methyl-1-naphthyl)-(1-pentylindol-3-yl)methanone analog results in increased activity of protein:
- CNR1, CNR2 (PMID 30280499)
